A KEGG ortholog group

[Pathways]
Aminoacyl-tRNA biosynthesis (map00970)

[Functional classification]
KEGG Orthology (KO) > Brite Hierarchies > RNA family > Non-coding RNAs
Non-coding RNAs > Transfer RNA

This ortholog is tRNA Glu.
KEGG ortholog K14224
Symbol: tRNA-Glu

[Genes in model organisms]
Homo sapiens (human): TRE-CTC1-5, TRE-CTC1-6, TRE-TTC2-1, TRE-TTC2-2, TRE-CTC1-2, TRE-CTC1-4, TRE-CTC1-7, TRE-TTC1-2, TRE-CTC1-1, TRE-CTC1-3, TRE-TTC4-2, TRE-CTC2-1, TRE-TTC1-1, TRE-TTC4-1, TRNAE-UUC, MT-TE, TRE-TTC3-1
Mus musculus (house mouse): mt-Te
Drosophila melanogaster (fruit fly): trnE
Caenorhabditis elegans (nematode): C04C11.8, rte-1, C28G1.8, C28G1.t1, C39D10.14, C39D10.17, C39D10.t1, C39D10.t2, C44B7.15, C44B7.t1, F01G12.15, F01G12.t1, F02D10.11, rte-5, F11A1.11, F11A1.t1, F11A1.t2, F12D9.t2, F15A8.15, F15A8.17, F15A8.t1, F15A8.t2, F19H6.t1, F25F6.3, F25F6.t1, F27B10.3, F27B10.t1, F27D9.9, rte-3, F31B12.6, F31B12.t1, F52E10.10, F52E10.6, F52E10.7, F52E10.8, F52E10.9, F52E10.t1, F52E10.t2, F52E10.t3, F52E10.t4, F52E10.t5, K02B12.11, K02B12.t1, K08B5.4, K08B5.t2, M01E10.5, M01E10.t1, M01E10.t2, M02F4.12, M02F4.t2, T23H4.t1, T26C11.t1, Y104H12A.t1, Y105C5B.t2, Y105C5B.t3, Y22D7AL.t4, Y39B6A.81, Y39B6A.t10, Y53C10A.16, Y53C10A.17, Y53C10A.18, Y53C10A.t1, rte-2, Y53C10A.t3, Y55F3BR.16, Y55F3BR.t1, Y69A2AR.41, Y69A2AR.t2, ZK622.6, rte-4, ZK783.8, ZK783.t1
Saccharomyces cerevisiae (budding yeast): YNCB0018W, YNCC0001C, YNCD0021C, YNCE0012W, YNCE0018W, YNCE0027C, SOE1, YNCG0016C, YNCG0022W, YNCI0004W, YNCI0011W, YNCJ0002C, YNCK0005C, YNCL0044W, YNCM0010W, YNCP0004C, tE(UUC)Q
Arabidopsis thaliana (thale cress): AT1G09110, AT1G20170, AT1G29210, AT1G30430, AT1G75570, AT1G75650, AT1G75970, AT2G07752, AT2G38030, AT2G46120, AT3G05525, AT3G50505, AT3G50665, AT3G51135, AT3G61545, AT4G13445, AT4G18725, AT4G34695, AT4G36197, AT4G37175, AT5G09755, AT5G27715, AT5G45715, AT5G66755, trnE, trnE(TTC)
Escherichia coli K-12 MG1655: gltW, gltU, gltT, gltV
Bacillus subtilis subsp. subtilis 168: trnSL-Glu1, trnY-Glu, trnD-Glu, trnS-Glu, trnB-Glu, trnSL-Glu2
Rattus norvegicus (rat): Trne
Danio rerio (zebrafish): mt-te
Schizosaccharomyces pombe (fission yeast): SPOM_SPCTRNAGLU.09, SPOM_SPCTRNAGLU.10, SPOM_SPBTRNAGLU.07, SPOM_SPBTRNAGLU.06, SPOM_SPBTRNAGLU.05, SPOM_SPBTRNAGLU.08, SPOM_SPATRNAGLU.03, SPOM_SPATRNAGLU.04, SPOM_SPATRNAGLU.02, SPOM_SPATRNAGLU.01, trnE(uuc), ScpofMt37
Oryza sativa japonica (Japanese rice): OrsajCt132, trnE
Mycobacterium tuberculosis H37Rv: gluT, gluU
Pseudomonas aeruginosa PAO1: PA2819.3, PA3133.1, PA3133.3
Synechocystis sp. PCC 6803: trnE-UUC

[References]
Fournier MJ and Ozeki H. Structure and organization of the transfer ribonucleic acid genes of Escherichia coli K-12. Microbiol Rev 49:379-97 (1985) PMID:2419743
Mezghani N et al. The heteroplasmic m.14709T>C mutation in the tRNA(Glu) gene in two Tunisian families with mitochondrial diabetes. J Diabetes Complications 24:270-7 (2010) doi:10.1016/j.jdiacomp.2009.11.002
